# WASF1
Type: protein
Organism: Homo sapiens
Identifier: Q92558
Protein name: Actin-binding protein WASF1

Curated causal relations that act on it:
1. BAIAP2 (BAR/IMD domain-containing adapter protein 2) up-regulates WASF1 by binding.
  Evidence (PMID 11130076; Homo sapiens): Here we demonstrate that irsp53, a substrate forinsulinreceptor with unknown function, is the 'missing link' between rac and wave. Activated rac binds to the amino terminus of irsp53, and carboxy-terminal src-homology-3 domain of irsp53 binds to wave to form a trimolecular complex.
2. SRGAP3 (SLIT-ROBO Rho GTPase-activating protein 3) up-regulates WASF1 by binding.
  Evidence (PMID 12447388; Homo sapiens): Wrp binds directly to wave-1 through its src homology domain 3 and specifically inhibits rac function in vivo.
3. SRC (Proto-oncogene tyrosine-protein kinase Src) up-regulates WASF1 by phosphorylation at Tyr125 (PIPLQETyDVCEQPP).
  Evidence (PMID 16317717; Homo sapiens): The wave/scar proteins regulate actin polymerisation at the leading edge of motile cells via activation of the arp2/3 complex in response to extracellular cues.Src-dependent phosphorylation of scar1 promotes its association with the arp2/3 complex